EC 2.4.2.57: AMP phosphorylase (BRENDA)
Reaction: AMP + phosphate = adenine + alpha-D-ribose 1,5-bisphosphate
Class: Transferases > Glycosyltransferases > Pentosyltransferases
Synonyms: AMPpase, deoA, nucleoside monophosphate phosphorylase
BRENDA pathways: purine metabolism
MetaCyc pathways: nucleoside and nucleotide degradation (archaea)

Aono, R.; Sato, T.; Yano, A.; Yoshida, S.; Nishitani, Y.; Miki, K.; Imanaka, T.; Atomi, H. Enzymatic characterization of AMP phosphorylase and ribose-1,5-bisphosphate isomerase functioning in an archaeal AMP metabolic pathway (2012), J. Bacteriol., 194, 6847-6855.
Organisms: Thermococcus kodakarensis
Protein: deoA (Q5JCX3)
Reaction and mechanism: AMP + phosphate = adenine + alpha-D-ribose 1,5-bisphosphate ((1)); CMP + phosphate = cytosine + alpha-D-ribose 1,5-bisphosphate ((2)); UMP + phosphate = uracil + alpha-D-ribose 1,5-bisphosphate ((3))
Natural substrates and products: AMP + phosphate -> adenine + alpha-D-ribose 1,5-bisphosphate (the archaeal enzyme is involved in AMP metabolism and CO2 fixation through type III RubisCO enzymes); AMP + phosphate -> adenine + alpha-D-ribose 1,5-bisphosphate (the enzyme is involved in AMP metabolism and CO2 fixation through type III RubisCO enzymes)
Substrates and products: AMP + phosphate -> adenine + alpha-D-ribose 1,5-bisphosphate; CMP + phosphate -> cytosine + alpha-D-ribose 1,5-bisphosphate; GMP + phosphate -> guanine + alpha-D-ribose 1,5-bisphosphate; the use of dAMP, dGMP, or dUMP results in the generation of only trace amounts of their corresponding nucleobases, adenine, guanine, or uracil, respectivelyno activity with: TMP, ADP, ATP, dCMP, dAMP, dGMP, dUMP; UMP + phosphate -> uracil + alpha-D-ribose 1,5-bisphosphate
Activators (+): cAMP (the activity with CMP and UMP requires activation by cAMP)
KM: for AMP (the kinetic parameters of the enzyme toward AMP are not determined, because kinetic equations that fit the data well can not be identified); 2.8 mM for phosphate (pH 7.5, 85°C); 2.8 mM for phosphate (pH 7.5, 85°C, cosubstrate: AMP); 4.4 mM for UMP (pH 7.5, 85°C); 6.2 mM for CMP (pH 7.5, 85°C); 18.5 mM for GMP (pH 7.5, 85°C)
kcat: the kinetic parameters of the AMPpase reaction toward AMP are not determined, because kinetic equations that fit the data well can not be identified; for AMP (the kinetic parameters of the AMPpase reaction toward AMP are not determined, because kinetic equations that fit the data well can not be identified); 2.7 s-1 for GMP (pH 7.5, 85°C); 10.5 s-1 for UMP (pH 7.5, 85°C); 15 s-1 for phosphate (pH 7.5, 85°C); 15 s-1 for phosphate (pH 7.5, 85°C, cosubstrate: AMP); 39.1 s-1 for CMP (pH 7.5, 85°C)
kcat/KM: the kinetic parameters of the AMPpase reaction toward AMP are not determined, because kinetic equations that fit the data well can not be identified; for AMP (the kinetic parameters of the AMPpase reaction toward AMP are not determined, because kinetic equations that fit the data well can not be identified); 0.1 mM-1 s-1 for GMP (pH 7.5, 85°C); 2.4 mM-1 s-1 for UMP (pH 7.5, 85°C); 5.4 mM-1 s-1 for phosphate (pH 7.5, 85°C, cosubstrate: AMP); 6.3 mM-1 s-1 for CMP (pH 7.5, 85°C)
Specific activity: 1.8 µmol/min/mg (substrate: GMP, pH 7.5, 85°C); 10.8 µmol/min/mg (substrate: UMP, pH 7.5, 85°C); 15.9 µmol/min/mg (substrate: AMP, pH 7.5, 85°C); 37.5 µmol/min/mg (substrate: CMP, pH 7.5, 85°C)
pH optimum: 7.5 (assay at)
Temperature optimum: 85 °C (assay at); 85 °C (assay)
Purification: recombinant enzyme
Names used: AMPpase; deoA; nucleoside monophosphate phosphorylase

Nishitani, Y.; Aono, R.; Nakamura, A.; Sato, T.; Atomi, H.; Imanaka, T.; Miki, K. Structure analysis of archaeal AMP phosphorylase reveals two unique modes of dimerization (2013), J. Mol. Biol., 425, 2709-2721.
Organisms: Thermococcus kodakarensis
Protein: deoA (Q5JCX3)
Specific activity: 2.94 µmol/min/mg (60°C, pH not specified in the publication); 14.69 µmol/min/mg (85°C, pH not specified in the publication)
Variants: DELTAN1-84 (mutant enzyme lacking the N-terminal 22 residues aggregates at 75°C); all the mutants, forming smaller assemblies, display a decrease in thermostability compared to the wild-type enzyme. Tk-AMPpaseDELTAC10 aggregates at temperatures of 80°C or higher, while aggregation of Tk-AMPpaseDELTAN84 is observed at 75°C and that of Tk-AMPpase?N84DELTAC10 is observed at 70°C
Subunits: multimer (forms a large macromolecular structure of more than 40 subunits in solution. Structures of two truncated forms of Tk-AMPpase (Tk-AMPpaseDELTAN84 and Tk-AMPpaseDELTAC10) clarify that the multimerization is achieved by two dimer interfaces within a single molecule: one by the central domain and the other by the C-terminal domain, which consists of an unexpected domain-swapping interaction. The N-terminal domain, characteristic of archaeal enzymes, is essential for enzymatic activity, participating in multimerization as well as domain closure of the active site upon substrate binding. Biochemical analysis demonstrates that the macromolecular assembly of the enzyme contributes to its high thermostability)
Thermal stability: the macromolecular assembly of the enzyme contributes to its high thermostability
Crystal structure: hanging-drop vapor diffusion method at 20°C. Crystal structures of the enzyme, in the apo-form and in complex with substrates
Names used: AMPpase

Sato, T.; Atomi, H.; Imanaka, T. Archaeal type III RuBisCOs function in a pathway for AMP metabolism (2007), Science, 315, 1003-1006.
Organisms: Thermococcus kodakarensis
Protein: deoA (Q5JCX3)
Reaction and mechanism: AMP + phosphate = adenine + alpha-D-ribose 1,5-bisphosphate ((1)); CMP + phosphate = cytosine + alpha-D-ribose 1,5-bisphosphate ((2)); UMP + phosphate = uracil + alpha-D-ribose 1,5-bisphosphate ((3))
Natural substrates and products: AMP + phosphate -> adenine + alpha-D-ribose 1,5-bisphosphate (the enzyme is involved in archaeal AMP degradation pathway)
Substrates and products: AMP + phosphate -> adenine + alpha-D-ribose 1,5-bisphosphate; CMP + phosphate -> cytosine + alpha-D-ribose 1,5-bisphosphate; UMP + phosphate -> uracil + alpha-D-ribose 1,5-bisphosphate
Specific activity: 0.06 µmol/min/mg (85°C, pH not specified in the publication, substrate: UMP); 0.14 µmol/min/mg (85°C, pH not specified in the publication, substrate: CMP); 22.3 µmol/min/mg (85°C, pH not specified in the publication, substrate: AMP)
Names used: deoA